CSTPP1 (Homo sapiens): relations recorded in Comparative Toxicogenomics Database

CSTPP1 is affected by (+)-catechin [PMID 24763279]; acrolein [PMID 32699268]; acrylamide [PMID 32763439]; aflatoxin B1 [PMID 22100608]; all-trans-retinoic acid [PMID 33167477]; alpha-pinene [PMID 32699268]; benzo[a]pyrene [PMID 20106945, 21632981, 26238291, 27901495]; benzo[a]pyrene diol epoxide I [PMID 26238291]; bisphenol A [PMID 31601247]; copper(II) sulfate [PMID 19549813]; dimethyl sulfoxide [PMID 24834073]; doxorubicin [PMID 29803840]; formaldehyde [PMID 23649840]; fulvestrant [PMID 31601247]; lead(0) [PMID 19921347]; ozone [PMID 32699268]; uranium atom [PMID 15672453]; urethane [PMID 28818685]; valproic acid [PMID 23179753, 25979313, 29154799]; volatile organic compound [PMID 32699268].